Automatic matches of the figure's words to Homo sapiens gene names (unchecked): STAR, CYP11A1, HSD3B2, CYP11B1, CYP11B2, HSD11B2, HSD11B1

Caption: Pathway for corticosteroid synthesis in the human adrenal gland. Abbreviations: Cholesterol-side chain cleavage (CYP11A1), 3β-hydroxysteroid dehydrogenase type II (HSD3B2), 17α-hydroxylase (CYP17), 21-hydroxylase (CYP21), 11β hydroxylase (CYP11B1) and aldosterone synthase (CYP11B2), 11β-hydroxysteroid dehydrogenase type 1 (HSD11B2), 11β-hydroxysteroid dehydrogenase type 2 (HSD11B2).
Paper: Liquid chromatography-tandem mass spectrometry analysis of human adrenal vein corticosteroids before and after ACTH stimulation. Yasuhiro Nakamura, et al. Clin Endocrinol (Oxf). ;76(6):778-784. PMC4266525, F1
Pathway figure: Pathway for corticosteroid synthesis in the human adrenal gland
